Cisplatin and Pemetrexed Have Distinctive Growth-inhibitory Effects in Monotherapy and Combination Therapy on KRAS-dependent A549 Lung Cancer Cells
Cisplatin and Pemetrexed Have Distinctive Growth-inhibitory Effects in Monotherapy and Combination Therapy on KRAS-dependent A549 Lung Cancer Cells. MD MOHIUDDIN, et al. Cancer Genomics Proteomics. 2021 Jul-Aug;18(4):579-590. PMC8404737, F8

The hypothetical mechanism underlying cisplatin- and pemetrexed-induced autophagy, cellular senescence, and apoptosis in A549 cells. A: Drug treatment enhances reactive oxygen species (ROS)-mediated DNA damage to trigger apoptosis and induce cellular senescence. B: Drug treatment suppresses the KRAS proto-oncogene, GTPase (KRAS)/Raf proto-oncogene, serine/threonine kinase (RAF)/ mitogen-activated protein kinase kinase (MEK)/extracellular signal-regulated kinase (ERK) signaling pathway to induce apoptosis. C: Cisplatin and pemetrexed induce autophagy in A549 cells through the regulation of the AKT serine/threonine kinase 1 (AKT)/mechanistic target of rapamycin kinase (mTOR) and AMP-activated protein kinase (AMPK)/mTOR signaling pathways.
